MNXR201664: reaction in the MetaNetX namespace

Reaction: 2 S-adenosyl-L-homocysteine (MNXM1102167) + trihazone A (MNXM1377023) + 6 CO2 (MNXM13) + 2 A (MNXM35) + 5 NADP(+) (MNXM5) + 7 CoA (MNXM727276) + 6 H2O (WATER) = acetyl-CoA (MNXM1104266) + 2 AH2 (MNXM1105763) + 6 malonyl-CoA (MNXM1106093) + (S)-malate (MNXM1107192) + 2 S-adenosyl-L-methionine (MNXM1363767) + 5 NADPH (MNXM738702)
Not balanced or not checked.
Compounds:
- S-adenosyl-L-homocysteine (MNXM1102167; chebi:57856), C14H20N6O5S, charge 0, SMILES NC1=NC=NC2=C1N=CN2[C@@H]1O[C@H](CSCC[C@H]([NH3+])C(=O)[O-])[C@@H](O)[C@H]1O
- trihazone A (MNXM1377023; chebi:190400), C20H24O6, charge -2, SMILES CCC(C)/C=C/C=C/CC/C=C(\C)C(=O)C1=C([O-])C(CC(=O)[O-])OC1=O
- CO2 (MNXM13; chebi:16526), CO2, charge 0, SMILES O=C=O
- A (MNXM35; chebi:13193), H4*, charge 0, SMILES [H][*]([H])([H])[H]
- NADP(+) (MNXM5; chebi:58349), C21H25N7O17P3, charge -3, SMILES NC(=O)C1=CC=C[N+]([C@@H]2O[C@H](COP(=O)([O-])OP(=O)([O-])OC[C@H]3O[C@@H](N4C=NC5=C4N=CN=C5N)[C@H](OP(=O)([O-])[O-])[C@@H]3O)[C@@H](O)[C@H]2O)=C1
- CoA (MNXM727276; chebi:57287), C21H32N7O16P3S, charge -4, SMILES CC(C)(COP(=O)([O-])OP(=O)([O-])OC[C@H]1O[C@@H](N2C=NC3=C2N=CN=C3N)[C@H](O)[C@@H]1OP(=O)([O-])[O-])[C@@H](O)C(=O)NCCC(=O)NCCS
- H2O (WATER; mnx:WATER), H2O, charge 0, SMILES [H]O[H]
- acetyl-CoA (MNXM1104266; chebi:57288), C23H34N7O17P3S, charge -4, SMILES CC(=O)SCCNC(=O)CCNC(=O)[C@H](O)C(C)(C)COP(=O)([O-])OP(=O)([O-])OC[C@H]1O[C@@H](N2C=NC3=C2N=CN=C3N)[C@H](O)[C@@H]1OP(=O)([O-])[O-]
- AH2 (MNXM1105763; chebi:17499), H4*, charge 0, SMILES [H][*]([H])([H])[H]
- malonyl-CoA (MNXM1106093; chebi:57384), C24H33N7O19P3S, charge -5, SMILES CC(C)(COP(=O)([O-])OP(=O)([O-])OC[C@H]1O[C@@H](N2C=NC3=C2N=CN=C3N)[C@H](O)[C@@H]1OP(=O)([O-])[O-])[C@@H](O)C(=O)NCCC(=O)NCCSC(=O)CC(=O)[O-]
- (S)-malate (MNXM1107192; chebi:15589), C4H4O5, charge -2, SMILES O=C([O-])C[C@H](O)C(=O)[O-]
- S-adenosyl-L-methionine (MNXM1363767; chebi:59789), C15H23N6O5S, charge 1, SMILES C[S+](CC[C@H]([NH3+])C(=O)[O-])C[C@H]1O[C@@H](N2C=NC3=C2N=CN=C3N)[C@H](O)[C@@H]1O
- NADPH (MNXM738702; chebi:57783), C21H26N7O17P3, charge -4, SMILES NC(=O)C1=CN([C@@H]2O[C@H](COP(=O)([O-])OP(=O)([O-])OC[C@H]3O[C@@H](N4C=NC5=C4N=CN=C5N)[C@H](OP(=O)([O-])[O-])[C@@H]3O)[C@@H](O)[C@H]2O)C=CC1

The same reaction in each source database:
- Rhea 72015: malate + 6 malonyl-CoA + acetyl-CoA + 2 AH2 + 2 S-adenosyl-L-methionine + 5 NADPH + 9 H(+) = trihazone A + 2 A + 2 S-adenosyl-L-homocysteine + 6 CO2 + 5 NADP(+) + 7 CoA + 6 H2O
